2,4,6-Trichlorophenol (cpd04373) in ModelSEED biochemistry

formula C6H2Cl3O, charge -1, mass 195.0; SMILES [O-]c1c(Cl)cc(Cl)cc1Cl; InChIKey LINPIYWFGCPVIE-UHFFFAOYSA-M

Synonyms: 2,4,6-trichlorophenolate

KEGG C07098; MetaCyc TRICHLOROPHENOL; ChEBI 140426

Consumed in:
- 2 NADH + O2 + 2 H+ + 2,4,6-Trichlorophenol => H2O + 2 NAD + Cl- + 2,6-Dichlorohydroquinone (rxn03749, EC 1.14.13.-)
- S-Adenosyl-L-methionine + 2,4,6-Trichlorophenol <=> S-Adenosyl-homocysteine + 2,4.6-Trichloroanisole (rxn04008, EC 2.1.1.136)
- O2 + 2 H+ + FADH2 + 2,4,6-Trichlorophenol => H2O + FAD + Cl- + 2,6-Dichlorohydroquinone (rxn20840)
- O2 + 2 FADH2 + 2,4,6-Trichlorophenol => H2O + 2 FAD + Cl- + 2,6-Dichlorohydroquinone (rxn48105)
- O2 + FADH2 + 2,4,6-Trichlorophenol => H2O + FAD + Cl- + 2,6-dichlorobenzoquinone (rxn55462)